A human disease entry

Pathogens
  Mycobacterium tuberculosis

Drugs
  Bedaquiline fumarate
  Pretomanid

The disease described above: Multidrug-resistant tuberculosis
KEGG disease H01472
Category: Bacterial infectious disease

Multi-drug-resistant tuberculosis is generally defined as infection with M. tuberculosis strains that are resistant to isoniazid and rifampin, the first-line antibiotics for treating tuberculosis. Drug-resistant tuberculosis has reached new levels of concern because of the recent identification of strains that are resistant not only to rifampin and isoniazid but also to any fluoroquinolone and at least 1 of the second-line injectable agents (amikacin, kanamycin, and capreomycin); this type of drug-resistant tuberculosis has been designated extensively drug-resistant tuberculosis.

Parent group
  Tuberculosis

Classification
  Human diseases in ICD-11 classification > 21 Symptoms, signs or clinical findings, not elsewhere classified > General symptoms, signs or clinical findings > Finding of microorganism resistant to antimicrobial drugs > MG52  Finding of bacteria, neither gram negative nor positive, resistant to antimicrobial drugs
  Genome-based classification of infectious diseases > Bacterial infections > Infections caused by actinobacteria
  Specified pathogens by law in Japan [br08416.html]

Cross-references
  ICD-11: MG52.00
  MeSH: D018088

References
  Millard J et al. Multidrug resistant tuberculosis. BMJ 350:h882 (2015) doi:10.1136/bmj.h882
  Chan ED et al. Multidrug-resistant tuberculosis (TB) resistant to fluoroquinolones and streptomycin but susceptible to second-line injection therapy has a better prognosis than extensively drug-resistant TB. Clin Infect Dis 48:e50-2 (2009) doi:10.1086/597010
